Pathway figure: Inhibition of Rac1 in ventral hippocampal excitatory neurons improves social recognition memory and synaptic plasticity
Paper: Inhibition of Rac1 in ventral hippocampal excitatory neurons improves social recognition memory and synaptic plasticity. Haiwang Zhang, et al. Front Aging Neurosci. 2022;14:914491. PMC9354987, F9

Caption: Regulation of LTP and memory by Rac1 in APP mice. In normal animals, Ca2+ influx from NMDA receptors activates Rac1 and multiple downstream signaling processes, including PAK-LIMK-cofilin pathway, to modulate actin reorganization, AMPA receptor trafficking and LTP expression. In APP mice, accumulation of Aβ peptides may lead to abnormal activation of NMDA receptors and hyperactive Rac1, which causes dysregulations of downstream proteins, including PAK, LIMK and cofilin, to impair LTP and memory. Expression of Rac1-N17 in hippocampal neurons reduces Rac1 activity and restores the function of some of its downstream proteins such as PAKs, thus improving LTP and memory in APP mice.
